# ELI_12480 regulon

Organism: Erythrobacter sp. NAP1
Source: RegPrecise 3
Regulator type: Transcription factor
Size: 9 genes in 5 operons
Method: comparative genomics reconstruction; positions are relative to the first gene's start codon

Regulated operons:
Operon NAP1_15423-NAP1_15428
  Site: AGGCGCTTTACACAAGTAACACACCA at -60 (score 4.9)
  NAP1_15423: ABC transporter ATP-binding protein
  NAP1_15428: membrane protein, putative
Operon ELI_12480
  Site: GGCTGTATTATGGCACTGAAGCACCT at -41 (score 3.8)
  ELI_12480 (NAP1_13568): Transcriptional regulator, GntR family
Operon pbp
  Site: GGCTGTATTAGGCTGCTAACACAGTG at -30 (score 4.1)
  pbp (NAP1_01960): penicillin-binding protein
Operon ELI_11155-ELI_11160
  Site: GCGTGTTTTAGATCACTAATACAGTA at -90 (score 4.9)
  ELI_11155 (NAP1_15233): Uncharacterized protein involved in tellurite resistance
  ELI_11160 (NAP1_15228): hypothetical protein
Operon rndA-rndB-COG2733
  Site: GGGTGACTTATACGTATAACACACTT at -73 (score 4.4)
  rndA (NAP1_12603): RND family efflux transporter MFP subunit
  rndB (NAP1_12598): RND multidrug efflux transporter transmembrane subunit
  COG2733 (NAP1_12593): Predicted membrane protein

Biological process: Multidrug resistance; Multidrug efflux
Regulator family: GntR/Others
Regulator locus tag: NAP1_13568
Regulog: ELI_12480 - Sphingomonadales
